1-anteisoheptadecanoyl-sn-glycerol 3-phosphate (cpd15672) in ModelSEED biochemistry

formula C20H40O7P, charge -1, mass 423.0

Formed in:
- Glycerol-3-phosphate + fa12coa <=> CoA + 1-anteisoheptadecanoyl-sn-glycerol 3-phosphate (rxn10206, EC 2.3.1.15)
Consumed in:
- fa12coa + 1-anteisoheptadecanoyl-sn-glycerol 3-phosphate <=> CoA + H+ + 1,2-dianteisoheptadecanoyl-sn-glycerol 3-phosphate (rxn10215, EC 2.3.1.51)